Pathway figure: Identification of potential plasma biomarkers and metabolic dysfunction for unstable angina pectoris and its complication based on global metabolomics
Paper: Identification of potential plasma biomarkers and metabolic dysfunction for unstable angina pectoris and its complication based on global metabolomics. Juan Wang, et al. Biosci Rep. 2019 Mar 29;39(3):BSR20181658. PMC6430740, F4

Caption: Hexagons represent metabolites in tryptophan metabolism pathway and the red ones are compounds related to insulin resistance. The yellow ellipse represents the key.
